IGF1R: pathway-derived functional interactions
Reactome functional interaction network. Organism: Homo sapiens.

- IGF1R acts on [activation, same complex, shared input] IRS2, PTPN11.
- IGF1R acts on [activation] BCAR1, CRK, CRKL, HBEGF, HRAS, MAPK1, MAPK3, PIK3CA, PIK3R1, PRKCD, PRKD1, PXN, RPS6KB1.
- IGF1R acts on [catalysis, same complex, same reaction, shared input] IRS1.
- IGF1R is acted on by [activation, same complex, shared input] ESR1, SHC1.
- IGF1R is acted on by [activation] FN1, ITGAV, ITGB3, PELP1, SRC.
- IGF1R is acted on by [expression control] BRCA1, SP1, WT1.
- IGF1R is functionally linked, without direction, to [same complex, shared input] GRB10, GRB2, IGF1, IGF2, IRS4, NCK2, PTPN1, RACK1, SOS1.
- IGF1R is functionally linked, without direction, to [same reaction] S1PR3.
- IGF1R is inhibited by (-) [inhibition, shared input] CDH1, CTNNA1, CTNNB1, CTNND1.
- IGF1R is inhibited by (-) [inhibition] CILP.